Reaction: (9Z,12Z,15Z)-octadecatrienoyl-containing glycerolipid (MNXM15936) + 2 an oxidized b-type cytochrome (MNXM726594) + 2 H2O (WATER) = 2 a reduced b-type cytochrome (MNXM726611) + O2 (MNXM735438) + Linoleoyl-[glycerolipid] (MNXM8846)
Not balanced or not checked.
Compounds:
- (9Z,12Z,15Z)-octadecatrienoyl-containing glycerolipid (MNXM15936; chebi:90078), C18H29O*, charge 0, SMILES [*]C(=O)CCCCCCC/C=C\C/C=C\C/C=C\CC
- an oxidized b-type cytochrome (MNXM726594; metacycM:Cytochromes-B-Oxidized), C34H30FeN4O4*, charge -1, SMILES [*][Fe-]123N4C5=CC6=[N+]1C(=CC1=C(C=C)C(C)=C(C=C7C(C)=C(CCC(=O)[O-])C(=[N+]72)C=C4C(CCC(=O)[O-])=C5C)N13)C(C)=C6C=C
- H2O (WATER; mnx:WATER), H2O, charge 0, SMILES [H]O[H]
- a reduced b-type cytochrome (MNXM726611; metacycM:Cytochromes-B-Reduced), C34H30FeN4O4*, charge -2, SMILES [*][Fe-2]123N4C5=CC6=[N+]1C(=CC1=C(C=C)C(C)=C(C=C7C(C)=C(CCC(=O)[O-])C(=[N+]72)C=C4C(CCC(=O)[O-])=C5C)N13)C(C)=C6C=C
- O2 (MNXM735438; chebi:15379), O2, charge 0, SMILES O=O
- Linoleoyl-[glycerolipid] (MNXM8846; keggC:C21529), C18H31O*, charge 0, SMILES [*]C(=O)CCCCCCC/C=C\C/C=C\CCCCC

The same reaction in each source database:
- MetaCyc: a [glycerolipid]-linoleate + 2 a ferrocytochrome b5 + dioxygen + 2 H+ => a [glycerolipid]-alpha-linolenate + 2 a ferricytochrome b5 + 2 H2O

Names: acyl-lipid omega-3 desaturase (cytochrome b5)
EC numbers: 1.14.19.25 (acyl-lipid omega-3 desaturase (cytochrome b5))
Source identifiers: MetaCyc RXN-16046
MetaNetX MNXR119800
